Organism: Drosophila melanogaster

Components:
1. Nop60B (H/ACA ribonucleoprotein complex subunit 4, UniProt O44081)
2. Gar1 (H/ACA ribonucleoprotein complex subunit 1, UniProt Q7KVQ0)
3. NHP2 (H/ACA ribonucleoprotein complex subunit 2, UniProt Q9V3U2)
4. Nop10 (H/ACA ribonucleoprotein complex subunit 3, UniProt Q9V5P6)

Rhea reactions: RHEA:48348
Evidence: biological system reconstruction evidence based on inference from background scientific knowledge used in manual assertion (ECO:0005547)
References: PMID 26669894

Complex: Box H/ACA ribonucleoprotein complex
Complex Portal accession: CPX-2675

Pseudouridine synthesis complex that converts uridine into pseudouridine at numerous specific sites within ribosomal RNAs (rRNAs) and spliceosomal small nuclear RNAs (snRNAs), isomerizing the uridine such that the ribose is subsequently attached to C5, instead of the normal N1. Pseudouridine residues may serve to stabilize the conformation of rRNAs.

Gene Ontology: RNA binding (GO:0003723); snoRNA guided rRNA pseudouridine synthesis (GO:0000454); pseudouridine synthase activity (GO:0009982); box H/ACA snoRNP complex (GO:0031429)